Regulon: BglR2 regulon
Organism: Listeria innocua Clip11262
Source: RegPrecise 3
Regulator type: Transcription factor
Regulation mode: repressor
Size: 4 genes in 4 operons
Method: comparative genomics reconstruction; positions are relative to the first gene's start codon
Biological process: Beta-glucosides utilization
Effector: Beta-glucoside-6-phosphate
Regulator family: LacI
Regulator locus tag: lin0539
Regulog: BglR2 - Listeriaceae

Regulated operons:
Operon bglH1
  Site: CTATGTAATGCATTACATAT at -68 (score 6.6)
  bglH1 (lin0017): Aryl-phospho-beta-D-glucosidase (EC 3.2.1.86)
Operon licH
  Site: ACCTGTAATGCATTACATGA at -77 (score 6.8)
  licH (lin0540): 6-phospho-beta-glucosidase (EC 3.2.1.86)
Operon bglR2
  Site: TCATGTAATGCATTACAGGT at -114 (score 6.8)
  bglR2 (lin0539): Transcriptional regulator for beta-glucoside utilization, LacI family
Operon bglH2
  Site: ACCTGTAATGCATTACACAA at -66 (score 6.5)
  bglH2 (lin0288): Aryl-phospho-beta-D-glucosidase (EC 3.2.1.86)
